Efna5 (MGI:MGI:107444)
GO-CAM causal activity model. Organism: Mus musculus.

Annotated activities:
- Efna5 has chemorepellent activity; occurs in retina; occurs in retinal ganglion cell [PMID 15996548]
- Efna5 acts causally upstream of or within cellular response to follicle-stimulating hormone stimulus [PMID 23242526]
- Efna5 acts causally upstream of or within retinal ganglion cell axon guidance (occurs in retina; occurs in retinal ganglion cell) [PMID 15996548]
- Efna5 acts causally upstream of or within negative regulation of substrate adhesion-dependent cell spreading [PMID 23242526]
- Efna5 acts causally upstream of or within axon guidance [PMID 9614241]
- Efna5 acts causally upstream of or within axon guidance (occurs in accessory olfactory bulb) [PMID 11222144]
- Efna5 acts causally upstream of or within cellular response to forskolin [PMID 23242526]
- Efna5 acts causally upstream of or within regulation of cell morphogenesis [PMID 23242526]
- Efna5 has protein binding; input Epha5 [PMID 9883724]
Other statements:
- Efna5 (located in adherens junction) [PMID 23242526]
- Efna5 (located in basement membrane) [PMID 23242526]
- Efna5 (located in cell periphery) [PMID 23242526]